Reaction catalysed:
- D-glucose 6-sulfate + H2O = sulfate + D-glucose + H(+)
Rhea reactions: D-glucose 6-sulfate + H2O = sulfate + D-glucose + H(+) (RHEA:19145)

This is EC 3.1.6.3, glycosulfatase.
Other names: glucosulfatase
Class: Hydrolases (EC 3.-.-.-) > Acting on ester bonds (EC 3.1.-.-) > Sulfuric ester hydrolases (EC 3.1.6.-)
Comments:
- Also acts on other sulfates of mono- and disaccharides and on adenosine 5'-sulfate.
